microRNA: hsa-miR-103a-3p
Species: Mus musculus
Database: miRTarBase
Content: experimentally tested microRNA to target interactions; genes are those of the organism named

Repressed targets with strong evidence (3):
- Cdk2 (cyclin dependent kinase 2): Luciferase reporter assay, qRT-PCR, Western blot (site ATGCTGCC); PMID 20886090
- Creb1 (cAMP responsive element binding protein 1): Luciferase reporter assay, qRT-PCR, Western blot (site TGCTGC); PMID 20886090
- Ccne1 (cyclin E1): Luciferase reporter assay, qRT-PCR, Western blot (site AAGCTGCT); PMID 20886090

Weak evidence from HITS-CLIP聽, PMID 24038734 (2):
- Dmpk (dystrophia myotonica-protein kinase)
- Rgs4 (regulator of G-protein signaling 4)
